RHEA:41820: butanoyl-[ACP] + malonyl-[ACP] + H(+) = 3-oxohexanoyl-[ACP] + holo-[ACP] + CO2

Left side:
- butanoyl-[ACP]: GENERIC:9628; reactive part O-(S-butanoylpantetheine-4'-phosphoryl)-L-serine residue (CHEBI:78454)
- malonyl-[ACP]: GENERIC:9623; reactive part O-(S-malonylpantetheine-4'-phosphoryl)-L-serine residue (CHEBI:78449)
- H(+) [hydron]: CHEBI:15378; formula H, charge 1; SMILES [H+]
Right side:
- 3-oxohexanoyl-[ACP]: GENERIC:9629; reactive part O-(S-3-oxohexanoylpantetheine-4'-phosphoryl)-L-serine residue (CHEBI:78456)
- holo-[ACP]: GENERIC:9685; reactive part O-(pantetheine-4'-phosphoryl)-L-serine residue (CHEBI:64479)
- CO2 [carbon dioxide]: CHEBI:16526; formula CO2, charge 0; SMILES O=C=O
Reaction SMILES (left to right): *N[C@@H](COP(=O)([O-])OCC(C)(C)[C@@H](O)C(=O)NCCC(=O)NCCSC(=O)CCC)C(*)=O.*N[C@@H](COP(=O)([O-])OCC(C)(C)[C@@H](O)C(=O)NCCC(=O)NCCSC(=O)CC(=O)[O-])C(*)=O.[H+]>>*N[C@@H](COP(=O)([O-])OCC(C)(C)[C@@H](O)C(=O)NCCC(=O)NCCSC(=O)CC(=O)CCC)C(*)=O.*N[C@@H](COP(=O)([O-])OCC(C)(C)[C@@H](O)C(=O)NCCC(=O)NCCS)C(*)=O.O=C=O
Status: approved, chemically balanced.
Gene Ontology function: GO:0004315 3-oxoacyl-[acyl-carrier-protein] synthase activity
Cross-references: EcoCyc RXN-9516; MetaCyc RXN-9516; KEGG R04952
Specific form of: a fatty acyl-[ACP] + malonyl-[ACP] + H(+) = a 3-oxoacyl-[ACP] + holo-[ACP] + CO2 (RHEA:22836)

Enzymes curated in Swiss-Prot (10 proteins, 7 organisms):
- Arabidopsis thaliana (Mouse-ear cress): KAS, 3-oxoacyl-[acyl-carrier-protein] synthase, mitochondrial (Q8L3X9; physiological direction left-to-right; experimental; PMID:28202596)
- Homo sapiens (Human): FASN, Fatty acid synthase (P49327; physiological direction left-to-right; experimental; PMID:7567999, PMID:8962082, PMID:9356448); OXSM, 3-oxoacyl-[acyl-carrier-protein] synthase, mitochondrial (Q9NWU1; physiological direction left-to-right; experimental; PMID:15668256)
- Bos taurus (Bovine): OXSM, 3-oxoacyl-[acyl-carrier-protein] synthase, mitochondrial (Q0VCA7; physiological direction left-to-right; by similarity); FASN, Fatty acid synthase (Q71SP7; physiological direction left-to-right; curator inference; PMID:16772574)
- Gallus gallus (Chicken): FASN, Fatty acid synthase (P12276; physiological direction left-to-right; by similarity)
- Mus musculus (Mouse): Fasn, Fatty acid synthase (P19096; physiological direction left-to-right; curator inference; PMID:31811668); Oxsm, 3-oxoacyl-[acyl-carrier-protein] synthase, mitochondrial (Q9D404; physiological direction left-to-right; by similarity)
- Rattus norvegicus (Rat): Fasn, Fatty acid synthase (P12785; physiological direction left-to-right; by similarity)
- Schizosaccharomyces pombe (strain 972 / ATCC 24843) (Fission yeast): SPBC887.13c, Putative 3-oxoacyl-[acyl-carrier-protein] synthase, mitochondrial (O94297; physiological direction left-to-right; by similarity)

Literature: PMID:7567999, PMID:15668256, PMID:9356448, PMID:8962082
